Enzyme: palmitoyl-[glycerolipid] 3-(E)-desaturase
EC 1.14.19.43
Class: Oxidoreductases > Acting on paired donors, with incorporation or reduction of molecular oxygen > With oxidation of a pair of donors resulting in the reduction of O2 to two molecules of water
Systematic name: 1-acyl-2-palmitoyl-[glycerolipid],ferredoxin:oxygen oxidoreductase (3,4-trans -dehydrogenating)
Also called: FAD4

Reaction:
- a 1-acyl-2-palmitoyl-[glycerolipid] + 2 reduced ferredoxin [iron-sulfur] cluster + O2 + 2 H+ = a 1-acyl-2-[(3E)-hexadec-3-enoyl]-[glycerolipid] + 2 oxidized ferredoxin [iron-sulfur] cluster + 2 H2O

Substrates:
- 1-acyl-2-palmitoyl-[glycerolipid]; reduced ferredoxin [iron-sulfur] cluster; O2; H+

Products:
- 1-acyl-2-[(3E)-hexadec-3-enoyl]-[glycerolipid]; oxidized ferredoxin [iron-sulfur] cluster; H2O

Comment:
- The enzyme introduces an unusual trans double bond at carbon 3 of a palmitoyl group attached to the sn-2 position of glycerolipids. The enzyme from the plant Arabidopsis thaliana is specific for palmitate in phosphatidylglycerol. The enzyme from tobacco can also accept oleate and alpha-linolenate if present at the sn-2 position of phosphatidylglycerol [1].

Orthologs:
- palmitoyl-[glycerolipid] 3-(E)-desaturase (FAD4, K20417): Arabidopsis AT1G62190, AT2G22890, FADA

History:
- EC 1.14.19.43 created 2015

References:
- Fritz M et al. Channeling of eukaryotic diacylglycerol into the biosynthesis of plastidial phosphatidylglycerol. J Biol Chem 282:4613-25 (2007) PMID:17158889
- Gao J et al. FATTY ACID DESATURASE4 of Arabidopsis encodes a protein distinct from characterized fatty acid desaturases. Plant J 60:832-9 (2009) PMID:19682287
